17 reactions in ModelSEED biochemistry, ordered through shared intermediates.

1. chorismate pyruvate-lyase (4-hydroxybenzoate-forming) (rxn00966): Chorismate => Pyruvate + 4-Hydroxybenzoate. EC 4.1.3.40
2. beta-ribofuranosylaminobenzene-5'-phosphate synthase (rxn42137): H+ + PRPP + 4-Hydroxybenzoate => CO2 + PPi + 4-(beta-D-ribofuranosyl)hydroxybenzene 5'-phosphate. EC 2.4.2.54
3. unnamed reaction (rxn44206): ATP + L-Aspartate + 4-(beta-D-ribofuranosyl)hydroxybenzene 5'-phosphate <=> ADP + Phosphate + 2 H+ + 4-(beta-D-ribofuranosyl)-N-succinylaminobenzene 5'-phosphate
4. unnamed reaction (rxn46469): 4-(beta-D-ribofuranosyl)-N-succinylaminobenzene 5'-phosphate <=> Fumarate + 4-(beta-D-ribofuranosyl)aminobenzene-5'-phosphate. EC 4.3.2.-
5. unnamed reaction (rxn46822): 4-(beta-D-ribofuranosyl)aminobenzene-5'-phosphate + [1-(2-amino-7-methyl-4-oxo-7,8-dihydro-3H-pteridin-6-yl)]ethyl diphosphate => PPi + [1-(2-amino-7-methyl-4-oxo-7,8-dihydro-3H-pteridin-6-yl)]ethyl-4-(beta-D-ribofuranosyl)aminobenzene 5'-phosphate
6. unnamed reaction (rxn45700): Donor-H2 + [1-(2-amino-7-methyl-4-oxo-7,8-dihydro-3H-pteridin-6-yl)]ethyl-4-(beta-D-ribofuranosyl)aminobenzene 5'-phosphate <=> Acceptor + 7,8-H2pterin-6-ylmethyl-l-(4-aminophenyl)-1-deoxy-D-ribitol 5'-phosphate
7. RXN-10010.c (rxn20801): 7,8-H2pterin-6-ylmethyl-l-(4-aminophenyl)-1-deoxy-D-ribitol 5'-phosphate => 3 H+ + 7,8-H2pterin-6-yl-methyl-4-(beta-D-ribofuranosyl)aminobenzene 5'-phosphate
8. 2-amino-4-hydroxy-6-(D-erythro-1,2,3-trihydroxypropyl)-7,8-dihydropteridine glycolaldehyde-lyase (rxn02504): Dihydroneopterin <=> Glycolaldehyde + 6-hydroxymethyl dihydropterin. EC 4.1.2.25
9. unnamed reaction (rxn44185): 2 S-Adenosyl-L-methionine + 6-hydroxymethyl dihydropterin + 2 5,10-Methylenetetrahydromethanopterin + Donor-H2 + 2 Lact-Coa <=> 2 L-Methionine + 2 5'-Deoxyadenosine + 2 7,8-Dihydromethanopterin + Acceptor + 2 Inactive-lactyl-Coa-dehydratases + 2-amino-6-[1-hydroxyethyl]-7-methyl-7,8-dihydropterin
10. unnamed reaction (rxn45543): ATP + 2-amino-6-[1-hydroxyethyl]-7-methyl-7,8-dihydropterin <=> AMP + H+ + [1-(2-amino-7-methyl-4-oxo-7,8-dihydro-3H-pteridin-6-yl)]ethyl diphosphate
11. beta-ribofuranosylaminobenzene-5'-phosphate synthase (rxn24636): H+ + PRPP + ABEE => CO2 + PPi + 4-(beta-D-ribofuranosyl)aminobenzene-5'-phosphate. EC 2.4.2.-, 2.4.2.54
12. unnamed reaction (rxn40752): H4MPT + Acceptor <=> 7,8-Dihydromethanopterin + Donor-H2. EC 1.5.99.15
13. RXN-10011.c (rxn20802): H2O + 7,8-H2pterin-6-ylmethyl-l-(4-aminophenyl)-1-deoxy-D-ribitol 5'-phosphate => Phosphate + 7,8-H2pterin-6-ylmethyl-l-(4-aminophenyl)-1-deoxy-D-ribitol. dG'0 -3.6 +/- 0.3 kcal/mol (eQuilibrator)
14. RXN-10012.c (rxn20803): PRPP + 7,8-H2pterin-6-ylmethyl-l-(4-aminophenyl)-1-deoxy-D-ribitol <=> PPi + 7,8-H2pterin-6-ylmethyl-l-(4-aminophenyl)-1-deoxy-5-[1-alpha -D- ribofuranosyl 5-phosphate]-D-ribitol. EC 2.4.2.-; dG'0 -8.1 +/- 0.6 kcal/mol (eQuilibrator)
15. RXN-10013.c (rxn20804): ATP + 7,8-H2pterin-6-ylmethyl-l-(4-aminophenyl)-1-deoxy-5-[1-alpha -D- ribofuranosyl 5-phosphate]-D-ribitol <=> AMP + 7,8-H2pterin-6-ylmethyl-l-(4-aminophenyl)-1-deoxy-5-[1-alpha -D- ribofuranosyl triphosphate]-D-ribitol. dG'0 -0.5 +/- 1.6 kcal/mol (dGPredictor)
16. RXN-10014.c (rxn20805): (S)-2-Hydroxyglutarate + 7,8-H2pterin-6-ylmethyl-l-(4-aminophenyl)-1-deoxy-5-[1-alpha -D- ribofuranosyl triphosphate]-D-ribitol <=> PPi + demethylated 7,8-dihydromethanopterin
17. unnamed reaction (rxn42782): (S)-2-Hydroxyglutarate + 7,8-H2pterin-6-ylmethyl-l-(4-aminophenyl)-1-deoxy-5-[1-alpha -D- ribofuranosyl triphosphate]-D-ribitol => PPi + 7,8-Dihydromethanopterin

The MetaCyc pathway above is tetrahydromethanopterin biosynthesis.
Classes: Cofactor, Prosthetic Group, Electron Carrier, and Vitamin Biosynthesis
Contains: 4-hydroxybenzoate biosynthesis II (bacteria)